er-xian decoction
Homo sapiens, Comparative Toxicogenomics Database, MeSH C517980

Interactions in context:
- er-xian decoction inhibits the reaction [Hydrogen Peroxide results in increased expression of AGER mRNA] (PMID 36567042)
- er-xian decoction inhibits the reaction [Hydrogen Peroxide results in increased expression of AGER protein] (PMID 36567042)
- er-xian decoction inhibits the reaction [Hydrogen Peroxide results in increased expression of BAX mRNA] (PMID 36567042)
- er-xian decoction inhibits the reaction [Hydrogen Peroxide results in increased expression of CASP3 protein] (PMID 36567042)
- er-xian decoction inhibits the reaction [Hydrogen Peroxide results in decreased expression of CAT mRNA] (PMID 36567042)
- er-xian decoction inhibits the reaction [Hydrogen Peroxide results in decreased expression of CAT protein] (PMID 36567042)
- er-xian decoction inhibits the reaction [Hydrogen Peroxide results in increased expression of GLB1 protein] (PMID 36567042)
- er-xian decoction inhibits the reaction [Hydrogen Peroxide results in increased expression of MAPK14 protein] (PMID 36567042)
- er-xian decoction inhibits the reaction [Hydrogen Peroxide results in increased expression of MAPK8 protein] (PMID 36567042)
- er-xian decoction inhibits the reaction [Hydrogen Peroxide results in decreased expression of SIRT1 protein] (PMID 36567042)
- er-xian decoction inhibits the reaction [Hydrogen Peroxide results in decreased expression of SOD2 mRNA] (PMID 36567042)
- er-xian decoction inhibits the reaction [Hydrogen Peroxide results in decreased expression of SOD2 protein] (PMID 36567042)
- er-xian decoction affects the reaction [Hydrogen Peroxide results in increased expression of TP53 mRNA] (PMID 36567042)

Effects on cell and tissue processes:
- er-xian decoction inhibits the reaction [Hydrogen Peroxide results in increased apoptotic process], in Granulosa Cells, Cell Line, Tumor (PMID 36567042)
- er-xian decoction inhibits the reaction [Hydrogen Peroxide results in increased cellular senescence], in Granulosa Cells, Cell Line, Tumor (PMID 36567042)
- er-xian decoction inhibits the reaction [[Hydrogen Peroxide results in increased cellular senescence] which results in increased expression of GLB1 protein], in Granulosa Cells, Cell Line, Tumor (PMID 36567042)
- er-xian decoction inhibits the reaction [[Hydrogen Peroxide results in increased detection of oxidative stress] which results in increased abundance of Malondialdehyde], in Granulosa Cells, Cell Line, Tumor (PMID 36567042)
- er-xian decoction inhibits the reaction [[Hydrogen Peroxide results in increased detection of oxidative stress] which results in increased abundance of Reactive Oxygen Species], in Granulosa Cells, Cell Line, Tumor, Intracellular Space (PMID 36567042)
